A biochemical reaction

Equation
2-Oxosuccinamate + H2O <=> Oxaloacetate + Ammonia

Compounds
  H2O (C00001, H2O)
  Ammonia (C00014, NH3)
  Oxaloacetate (C00036, C4H4O5)
  2-Oxosuccinamate (C02362, C4H5NO4)

Substrate-product pairs
  Oxaloacetate / 2-Oxosuccinamate (RC00010)

Pathways
  Alanine, aspartate and glutamate metabolism (map00250)
  Metabolic pathways (map01100)

Name of this reaction: 2-oxosuccinamate amidohydrolase
KEGG reaction R00348

Enzymes
  omega-amidase (EC 3.5.1.3)

Orthologs
  omega-amidase (NIT2, yafV, K13566): human NIT2; budding yeast NIT3; Arabidopsis AT5G12040; E. coli yafV

Cross-references
  RHEA: 59415
